Zinc Oxide
Bos taurus, Comparative Toxicogenomics Database, MeSH D015034

Zinc Oxide binds to protein:
- ALB (PMID 32600046)

Effects on cell and tissue processes:
- Zinc Oxide affects response to heat, in Cell-Free System (PMID 32600046)
- [Zinc Oxide affects response to heat] which affects the folding of ALB protein, in Cell-Free System (PMID 32600046)
